Pathway figure: Graphical representation of the canonical pathway of miRNA biogenesis in animals
Paper: The Role of miRNA-7 in the Biology of Cancer and Modulation of Drug Resistance. Ewa Gajda, et al. Pharmaceuticals (Basel). 2021 Feb;14(2):149. PMC7918072, F1
Possible Homo sapiens genes, matched automatically to the figure's text: DGCR8, DROSHA, DICER1, SCPEP1

Caption: A graphical representation of the canonical pathway of miRNA biogenesis in animals. The MIR gene encodes pri-miRNA. Modification of the pri-miRNA hairpin with two free ends takes place in the cell nucleus. The DGCR8 (DiGeorge critical region 8) and Drosha enzymes cut off the free strands from the hairpin giving pre-miRNA. Then, pre-miRNA is transported into the cytoplasm by Exportin 5 (Exp5), where the Dicer and TRBP (TAR double-stranded RNA binding protein) complex removes the hairpin’s loop and cleaves the molecule into the miRNA duplex. One of the duplex strands, along with the RNA-induced silencing complex (RISC), is involved in mRNA targeting. The second one is degraded.
